Organism: Rhizobium tropici

Member: Ornithine lipid ester-linked acyl 2-hydroxylase, gene olsC, UniProt Q4VFY5, EC 1.14.11.58
  an N(2)-[(3R)-3-(2-saturated-acyloxy)acyl]-L-ornithine lipid + 2-oxoglutarate + O2 => a 2-hydroxyornithine lipid + succinate + CO2 [RHEA:55756] PMID:21205018
  Evidence for the pathway: curator inference (PMID:16353552, PMID:21205018)
Member: Ornithine lipid hydroxylase OlsE, gene olsE, UniProt F2VS69, EC 1.-.-.-
  Location: Cell inner membrane; Multi-pass membrane protein
  Function: Involved in the biosynthesis of ornithine lipids (OLs), which are phosphorus-free membrane lipids (PubMed:21205018). Is responsible for the hydroxylation of OL within the ornithine moiety (PubMed:21205018).
  Evidence for the pathway: curator inference (PMID:21205018)

Pathway: Lipid metabolism in Rhizobium tropici.
